Organism: Homo sapiens

Receptors in cell-cell communication lists:
- IL1R1 (Interleukin-1 receptor type 1): listed by Baccin 2019 (via LIANA), CellCall (via LIANA), CellTalkDB, ConnectomeDB2025, EMBRACE (via LIANA), Guide to Pharmacology (via LIANA), Kirouac 2010 (via LIANA), LRdb, NicheNet v1, NicheNet v2, OmniPath ligrecextra, Pavlicev 2017, Qiao 2014, Ramilowski 2015, Raredon 2019, connectomeDB2020, iTALK; secreted ligand; literature supported; stimulation; cytokine; Interleukins; PMID 2946959, 9565970, 8142597, 7692435, 19479203, 7775431, 7964161, 17507369, 23331499
- IL1R2 (Interleukin-1 receptor type 2): listed by Baccin 2019 (via LIANA), CellChatDB (via LIANA), CellChatDB v2, CellTalkDB, Cellinker (via LIANA), ConnectomeDB2025, EMBRACE (via LIANA), LRdb, NicheNet v1, NicheNet v2, OmniPath ligrecextra, Pavlicev 2017, Qiao 2014, Ramilowski 2015, Raredon 2019, connectomeDB2020, iTALK; IL1 signalling; secreted signaling; KEGG: hsa04060; secreted ligand; literature supported; stimulation; cytokine; Interleukins; PMID 7878046, 25241761, 16971486, 9862719, 23395675, 1833184
- IL1RAP (Interleukin-1 receptor accessory protein): listed by Baccin 2019 (via LIANA), CellCall (via LIANA), CellTalkDB, ConnectomeDB2025, EMBRACE (via LIANA), Guide to Pharmacology (via LIANA), LRdb, NicheNet v1, NicheNet v2, OmniPath ligrecextra, Qiao 2014, Ramilowski 2015, connectomeDB2020, iTALK; secreted ligand; inferred from the human pair; literature supported; stimulation; cytokine; PMID 9820540, 7775431, 17507369, 9862719
- IL1R1+IL1RAP: listed by CellChatDB (via LIANA), CellChatDB v2, CellPhoneDB v5, Cellinker (via LIANA), ICELLNET (via LIANA), ICELLNET v2, LIANA consensus, OmniPath ligrecextra; IL1 signalling; secreted signaling; KEGG: hsa04060; Signaling by Interleukin; ligand-receptor; Cytokine: IL1 family; stimulation; PMID 20959797, 24332029, 2946959, 9820540
- IL1R2+IL1RAP: listed by CellPhoneDB v5, ICELLNET (via LIANA), ICELLNET v2, LIANA consensus; Signaling by Interleukin; ligand-receptor; Cytokine: IL1 family; PMID 20959797, 24332029
- IL1B+IL1R1+IL1RAP: listed by CellPhoneDB (via LIANA), OmniPath ligrecextra
- IL1B+IL1R2+IL1RAP: listed by CellPhoneDB (via LIANA), OmniPath ligrecextra

Ligand: IL1A
Protein name: Interleukin-1 alpha